Organism: Histophilus somni (strain 129Pt) (Haemophilus somnus)

Member: Mannonate dehydratase, gene uxuA (HS_1596), UniProt Q0I586, EC 4.2.1.8
  D-mannonate = 2-dehydro-3-deoxy-D-gluconate + H2O [RHEA:20097]
  Cofactors: Fe(2+), Mn(2+)
  Evidence for the pathway: by sequence model

Pathway: pentose and glucuronate interconversion (carbohydrate metabolism) in Histophilus somni (strain 129Pt) (Haemophilus somnus).
